Gabpa (MGI:MGI:95610)
GO-CAM causal activity model. Organism: Mus musculus.

Annotated activities:
- Gabpa has RNA polymerase II cis-regulatory region sequence-specific DNA binding [direct assay: PMID 15361867]
- Gabpa has RNA polymerase II cis-regulatory region sequence-specific DNA binding; input Pola1 [direct assay: PMID 11004506]
- Gabpa has chromatin binding [direct assay: PMID 16757682]
- Gabpa has chromatin binding; input Pck1 [direct assay: PMID 22780989]
- Gabpa acts causally upstream of or within negative regulation of megakaryocyte differentiation [mutant phenotype: PMID 16757682]
- Gabpa acts causally upstream of or within blastocyst formation [mutant phenotype: PMID 27869233]
- Gabpa acts causally upstream of or within regulation of transcription by RNA polymerase II [direct assay: PMID 15361867]
- Gabpa acts causally upstream of or within negative regulation of transcription by RNA polymerase II (occurs in gastrocnemius muscle; input Rb1) [mutant phenotype: PMID 17485447]
- Gabpa acts causally upstream of or within positive regulation of transcription by RNA polymerase II [sequence orthology: PMID 9857059]
- Gabpa acts causally upstream of or within in utero embryonic development [mutant phenotype: PMID 17485447]
- Gabpa has transcription cis-regulatory region binding [sequence orthology: PMID 9857059]
Other statements:
- Gabpa (located in nucleus) [sequence orthology: PMID 9857059]